Organism: Homo sapiens
Category: Metabolite Pathway / Drug Action

Compounds and other labels in the diagram
Clomipramine

Pathway: Clomipramine Drug Metabolism Action Pathway (SMP0143660, PW145328)